Regulatory module: Module M1: proline biosynthetic process
Species: Pseudomonas aeruginosa PAO1
Database: Abasy Atlas
Enriched processes: proline biosynthetic process (GO:0006561, q = 3.4e-02); proline catabolic process to glutamate (GO:0010133, q = 3.4e-02); positive regulation of proline catabolic process to glutamate (GO:2001158, q = 3.4e-02)
Method: natural decomposition of the regulatory network into locally independent modules

Genes:
- pruR: proline utilization regulator
- putA: bifunctional proline dehydrogenase/pyrroline-5-carboxylate dehydrogenase
